Pathway figure: Molecular pathogenesis and key regulators of liver cells and the gut–liver axis in MASLD/MASH
Paper: MASLD development: From molecular pathogenesis toward therapeutic strategies. Zhu Yang, et al. Chin Med J (Engl). 2025 Jul 10;138(15). PMC12321477, F6
Text mining of the figure suggests these Homo sapiens genes: CXCL1, TNF, VCAM1, CCL2

Caption: Molecular pathogenesis and key regulators of liver cells and the gut–liver axis in MASLD/MASH. Upon metabolic injury, the close crosstalk among parenchymal, non-parenchymal liver cells, and the gut–liver axis involving multiple molecular regulators and signaling pathways initiates and promotes MASLD development. AMPK: AMP-activated protein kinase; CCL2: Chemokine C-C motif ligand 2; CCR2: C-C motif chemokine receptor 2; CXCL1: C-X-C motif chemokine ligand 1; eNOS: Endothelial NO synthase; FGF19: Fibroblast growth factor 19; FGFR: Fibroblast growth factor receptor; FXR: Farnesoid X receptor; HSCs: Hepatic stellate cells; IFN-γ: Interferon γ; IL-2: Interleukin 2; LPS: Lipopolysaccharide; LSECs: Liver sinusoidal endothelial cells; MASH: Metabolic dysfunction-associated steatohepatitis; MASLD: Metabolic dysfunction-associated steatotic liver disease; NF-κB: Nuclear factor Kappa-light-chain-enhancer of activated B cells; Notch: Neurogenic locus notch homolog protein; PDGF: Platelet-derived growth factor; PPAR-α: peroxisome proliferator-activated receptors α; TGF-β: Transforming growth factor β; TGR5: Takeda G protein-coupled receptor 5; Th1: T helper 1; TLR4: Toll-like receptor 4; TNF-α: Tumor necrosis factor α; VCAM-1: Vascular cell adhesion molecule-1; VEGF: Vascular endothelial growth factor
